N-[(2S)-2-amino-2-carboxyethyl]-L-glutamate (cpd35707) in ModelSEED biochemistry

formula C8H12N2O6, charge -2, mass 233.2; SMILES N[C@@H](C[NH2+][C@@H](CCC(=O)[O-])C(=O)[O-])C(=O)[O-]; InChIKey XYQHCOGLGSNTNV-WHFBIAKZSA-L

Synonyms: (2S)-2-{[(2S)-2-amino-2-carboxylatoethyl]azaniumyl}pentanedioate

MetaCyc CPD-19754; ChEBI 134610

Formed in:
- L-Glutamate + phosphoserine => Phosphate + H+ + N-[(2S)-2-amino-2-carboxyethyl]-L-glutamate (rxn46252, EC 2.5.1.140)
Consumed in:
- H2O + NAD + N-[(2S)-2-amino-2-carboxyethyl]-L-glutamate <=> NADH + 2-Oxoglutarate + H+ + L-2,3-Diaminopropionate (rxn42356, EC 1.5.1.51)